MAPK14
Organism: Homo sapiens

Complexes listed under this subunit:
- ATF2, MAPK14 [PDB; PDB:6zqs]
- MAP2K6, MAPK14 [PDB; PDB:8a8m, PDB:5etf, PDB:2y8o]
- MAPKAPK2 x2, MAPK14 x2 [PDB; PDB:6tca, PDB:2onl, PDB:2okr]
- HT_DM_Cluster192: MAPK13, MAPKAPK2, MAPK11, MAPK14, MAPKAPK3 [Compleat; PMID 22036573]
- MAPK14 x4 [PDB; PDB:3hv4, PDB:4kip, PDB:9cj2, PDB:4kiq, PDB:3mvl, PDB:3gcu, PDB:3mvm, PDB:4kin]
- AKAP13-MAP2K3-MAP3K20-MAPK14-PKN1 complex: MAP2K3, AKAP13, PKN1, MAPK14, MAP3K20 [CORUM; PMID 21224381]
- HT_SC_Cluster269: MAPK13, MAPK8, MAPK9, MAPKAPK2, MAPK12, MAPK10, MAPK11, MAPK14, MAPKAPK5, CAMKV, MKNK1, MKNK2 [Compleat]
- JAK-STAT-Core: JAK2, CRLF1, EGFR, PRL, GH1, P01562 x2, IFNB1, IFNG, IL1A, IL1B, EPO, CSF2, IL4, IL5, IL6, IL3, IL6R, CSF1, CSF3, GHR, IL7, OSM, IL1R1, LIF, IL9, IFNGR1, CSF2RA, PRLR, IL7R, IFNAR1, EPOR, IL11, IL10, JAK1, IL4R, CNTF, IL3RA, CNTFR, MAPK3, IL12A, TYK2, IL2RG, IL13, IRS1, IFNGR2, IL6ST, THPO, MPL, STAT3, IL15, LEP, STAT1, STAT6, STAT5A, IL12RB1, LIFR, MAPK8, LEPR, IFNAR2, STAT5B, JAK3, STAT2, IL2, RAC1, IL13RA1, IL9R, IL5RA, IL10RB, DBP, IL24, IL15RA, IL10RA, IL11RA, IL13RA2, STAT4, ERBB4, MAPK14, IL23R, IL31, IL27RA, IL20RB, IFNL1, IFNLR1, IFNL3, IFNL2, IL22RA1, IL27, IL31RA, TSLP, CSF3R, OSMR, IL22, IL21, IL21R, CRLF2, IL23A, IL1RAP, IL26, IL20, IL36G, IFNK, IL19, IL20RA [Compleat]